# Voxelotor (USAN)
KEGG drug D11330
Also called: Oxbryta (TN)

Properties
- Formula: C19H19N3O3
- Exact mass: 337.1426
- Mol weight: 337.37

Efficacy
- Anti-anemic, Hemoglobin S polymerization inhibitor

Diseases
- Sickle cell disease

Metabolism
- Enzyme: CYP3A4; CYP2C19, CYP2B6, CYP2C9

Interactions
- Drug interaction

Class
- Metabolizing enzyme substrate
- DG02919  CYP2B6 substrate
- DG01642  CYP2C9 substrate
- DG01639  CYP2C19 substrate
- DG01633  CYP3A/CYP3A4 substrate
- DG02913  CYP3A4 substrate

Classification
- Anatomical Therapeutic Chemical (ATC) classification > B BLOOD AND BLOOD FORMING ORGANS > B06 OTHER HEMATOLOGICAL AGENTS > B06A OTHER HEMATOLOGICAL AGENTS > B06AX Other hematological agents > B06AX03 Voxelotor
- USP drug classification > Genetic, Enzyme, or Protein Disorder: Replacement, Modifiers, Treatment > Voxelotor
- Drug groups > Metabolizing enzyme substrate > DG02919  CYP2B6 substrate
- Drug groups > Metabolizing enzyme substrate > DG01642  CYP2C9 substrate
- Drug groups > Metabolizing enzyme substrate > DG01639  CYP2C19 substrate
- Drug groups > Metabolizing enzyme substrate > DG01633  CYP3A/CYP3A4 substrate > DG02913  CYP3A4 substrate
- New drug approvals in the USA [br08319.html] > New molecular entities and new therapeutic biological products
- New drug approvals in the USA, Europe and Japan [br08328.html] > Approval dates by FDA, EMA and PMDA
- Drug metabolizing enzymes and transporters [br08309.html] > Drug metabolizing enzymes

Comment
- Treatment of sickle cell disease
- Hemoglobin oxygen-affinity modulator
- ATC code: B06AX03
- Product: D11330<US>

Cross-references
- CAS: 1446321-46-5
- PubChem: 384585308
